Modelling the Action Potential of Mouse Ventricular Myocytes (CellML model)

Publication: PMID 15142845

This version has been curated by Penny Noble from Oxford University and is known to run in COR and PCEnv. This model represents the SEPTAL CELL variant as described in Bondarenko et al.'s 2004 paper and all units are consistent. This model has a PCEnv session file associated with it.
Mathematical models, which describe cardiac action potentials, have been a valuable tool in enhancing our understanding of the molecular mechanisms which underlie the physiological processes. The earliest cardiac models were based on the pioneering work of Hodgkin and Huxley, who in 1952 published a mathematical model which described the Na+ and K+ currents in the giant squid axon (for more details, please see The Hodgkin-Huxley Squid Axon Model, 1952). Over time, advances in experimental techniques have allowed more detailed physiological data to be produced. In turn this has been used to build more biologically realistic, detailed mathematical models which include more complex ionic currents and fluxes.
A diverse array of models have been developed in order to address the wide range of action potential behaviours observed in different species and regions of the heart. These include:
Ventricular Myocytes
Atrial Myocytes
Purkinje Fibres
Pacemaker Cells
Rabbit
Guinea-pig
Bullfrog
Human
Variation in the shape and duration of the action potential is often due to differences in species and the region of the heart - as opposed to the size of the heart per se. There is a great diversity in the anatomical and electrophysiological features of myocytes from different species, such as the transverse tubules, Ca2+ handling systems, and the specific properties of the ionic currents.
In the Bondarenko et al. 2004 publication described here, the authors develop a computer model of the mouse ventricular action potential (see below). The model includes parameters for both the apex and the septum regions of the heart (the apex parameters have been substituted into the CellML version of the model described in ), and this helps to illustrate how there are regional differences in myocyte repolarisation in the mouse heart. The model is based on recent experimental data from adult mice experiments. The model contains transmembrane pumps, currents and exchangers, as well as a detailed description of the Ca2+ handling system. Where possible, Markov models (see below) have been used to represent the molecular function and structure of ion channels.
The complete original paper reference is cited below:
A Computer Model of the Action Potential of the Mouse Ventricular Myocytes , Vladimir E. Bondarenko, Gyula P. Szigeti, Glenna C. L. Bett, Song-Jung Kim, and Randall L. Rasmusson, 2004, American Journal of Physiology A PDF version of the article is available to subscribers ahead of print on the American Journal of Physiology website.) PubMed ID: 15142845

Component membrane
  values: V = -82.4202 millivolt, Cm = 1 microF per cm2, Vmyo = 2.584e-05 microlitre, VJSR = 1.2e-07 microlitre, VNSR = 2.098e-06 microlitre, Vss = 1.485e-09 microlitre, Acap = 0.0001534 cm2, Ko = 5400 micromolar, Nao = 140000 micromolar, Cao = 1800 micromolar, R = 8.314 joule per mole kelvin, T = 298 kelvin, F = 96.5 coulomb per millimole, stim_start = 20 millisecond, stim_end = 100000 millisecond, stim_period = 71.43 millisecond, stim_duration = 0.5 millisecond, stim_amplitude = -80 picoA per picoF
  i_stim = {stim_amplitude if time >= stim_start and time <= stim_end and time - stim_start - floor((time - stim_start) / stim_period) * stim_period <= stim_duration; otherwise 0}
  d(V)/dtime = -(i_CaL + i_pCa + i_NaCa + i_Cab + i_Na + i_Nab + i_NaK + i_Kto_f + i_Kto_s + i_K1 + i_Ks + i_Kur + i_Kss + i_Kr + i_ClCa + i_stim)
Component calcium_concentration
  values: Cai = 0.115001 micromolar, Cass = 0.115001 micromolar, CaJSR = 1299.5 micromolar, CaNSR = 1299.5 micromolar, CMDN_tot = 50 micromolar, CSQN_tot = 15000 micromolar, Km_CMDN = 0.238 micromolar, Km_CSQN = 800 micromolar
  d(Cai)/dtime = Bi * (J_leak + J_xfer - (J_up + J_trpn + (i_Cab + i_pCa - 2 * i_NaCa) * Acap * Cm / (2 * Vmyo * F)))
  d(Cass)/dtime = Bss * (J_rel * VJSR / Vss - (J_xfer * Vmyo / Vss + i_CaL * Acap * Cm / (2 * Vss * F)))
  d(CaJSR)/dtime = BJSR * (J_tr - J_rel)
  d(CaNSR)/dtime = (J_up - J_leak) * Vmyo / VNSR - J_tr * VJSR / VNSR
  Bi = (1 + CMDN_tot * Km_CMDN / (Km_CMDN + Cai)^2)^(-1)
  Bss = (1 + CMDN_tot * Km_CMDN / (Km_CMDN + Cass)^2)^(-1)
  BJSR = (1 + CSQN_tot * Km_CSQN / (Km_CSQN + CaJSR)^2)^(-1)
Component calcium_fluxes
  values: k_plus_htrpn = 0.00237 per micromolar millisecond, k_minus_htrpn = 3.2e-05 per millisecond, k_plus_ltrpn = 0.0327 per micromolar millisecond, k_minus_ltrpn = 0.0196 per millisecond, P_RyR = 0, v1 = 4.5 per millisecond, tau_tr = 20 millisecond, v2 = 1.74e-05 per millisecond, tau_xfer = 8 millisecond, v3 = 0.45 micromolar per millisecond, Km_up = 0.5 micromolar
  J_rel = v1 * (P_O1 + P_O2) * (CaJSR - Cass) * P_RyR
  J_tr = (CaNSR - CaJSR) / tau_tr
  J_xfer = (Cass - Cai) / tau_xfer
  J_leak = v2 * (CaNSR - Cai)
  J_up = v3 * Cai^2 / (Km_up^2 + Cai^2)
  J_trpn = k_plus_htrpn * Cai * (HTRPN_tot - HTRPN_Ca) + k_plus_ltrpn * Cai * (LTRPN_tot - LTRPN_Ca) - (k_minus_htrpn * HTRPN_Ca + k_minus_ltrpn * LTRPN_Ca)
  d(P_RyR)/dtime = (-0.04) * P_RyR - 0.1 * i_CaL / i_CaL_max * exp((-(V - 5)^2) / 648)
Component calcium_buffering
  values: LTRPN_tot = 70 micromolar, HTRPN_tot = 140 micromolar, LTRPN_Ca = 11.2684 micromolar, HTRPN_Ca = 125.29 micromolar
  d(LTRPN_Ca)/dtime = k_plus_ltrpn * Cai * (LTRPN_tot - LTRPN_Ca) - k_minus_ltrpn * LTRPN_Ca
  d(HTRPN_Ca)/dtime = k_plus_htrpn * Cai * (HTRPN_tot - HTRPN_Ca) - k_minus_htrpn * HTRPN_Ca
Component ryanodine_receptors
  values: P_O1 = 1.49102e-05, P_O2 = 9.51726e-11, P_C2 = 0.00016774, k_plus_a = 0.006075 micromolar4 per millisecond, k_minus_a = 0.07125 per millisecond, k_plus_b = 0.00405 micromolar3 per millisecond, k_minus_b = 0.965 per millisecond, k_plus_c = 0.009 per millisecond, k_minus_c = 0.0008 per millisecond, m = 3, n = 4
  d(P_O1)/dtime = k_plus_a * Cass^n * P_C1 + k_minus_b * P_O2 + k_minus_c * P_C2 - (k_minus_a * P_O1 + k_plus_b * Cass^m * P_O1 + k_plus_c * P_O1)
  P_C1 = 1 - (P_C2 + P_O1 + P_O2)
  d(P_O2)/dtime = k_plus_b * Cass^m * P_O1 - k_minus_b * P_O2
  d(P_C2)/dtime = k_plus_c * P_O1 - k_minus_c * P_C2
Component L_type_calcium_current
  values: i_CaL_max = 7 picoA per picoF, E_CaL = 63 millivolt, g_CaL = 0.1729 milliS per microF, O = 9.30308e-19, C2 = 0.000124216, C3 = 5.78679e-09, C4 = 1.19816e-13, I1 = 4.97923e-19, I2 = 3.45847e-14, I3 = 1.85106e-14, Kpcb = 0.0005 per millisecond, Kpc_max = 0.23324 per millisecond, Kpc_half = 20 micromolar
  i_CaL = g_CaL * O * (V - E_CaL)
  d(O)/dtime = alpha * C4 + Kpcb * I1 + 0.001 * (alpha * I2 - Kpcf * O) - (4 * beta * O + gamma * O)
  C1 = 1 - (O + C2 + C2 + C3 + C4 + I1 + I2 + I3)
  d(C2)/dtime = 4 * alpha * C1 + 2 * beta * C3 - (beta * C2 + 3 * alpha * C2)
  d(C3)/dtime = 3 * alpha * C2 + 3 * beta * C4 - (2 * beta * C3 + 2 * alpha * C3)
  d(C4)/dtime = 2 * alpha * C3 + 4 * beta * O + 0.01 * (4 * Kpcb * beta * I1 - alpha * gamma * C4) + 0.002 * (4 * beta * I2 - Kpcf * C4) + 4 * beta * Kpcb * I3 - (3 * beta * C4 + alpha * C4 + 1 * gamma * Kpcf * C4)
  d(I1)/dtime = gamma * O + 0.001 * (alpha * I3 - Kpcf * I1) + 0.01 * (alpha * gamma * C4 - 4 * beta * Kpcf * I1) - Kpcb * I1
  d(I2)/dtime = 0.001 * (Kpcf * O - alpha * I2) + Kpcb * I3 + 0.002 * (Kpcf * C4 - 4 * beta * I2) - gamma * I2
  d(I3)/dtime = 0.001 * (Kpcf * I1 - alpha * I3) + gamma * I2 + 1 * gamma * Kpcf * C4 - (4 * beta * Kpcb * I3 + Kpcb * I3)
  alpha = 0.4 * exp((V + 12) / 10) * (1 + 0.7 * exp((-(V + 40)^2) / 10) - 0.75 * exp((-(V + 20)^2) / 400)) / (1 + 0.12 * exp((V + 12) / 10))
  beta = 0.05 * exp((-(V + 12)) / 13)
  gamma = Kpc_max * Cass / (Kpc_half + Cass)
  Kpcf = 13 * (1 - exp((-(V + 14.5)^2) / 100))
Component calcium_pump_current
  values: i_pCa_max = 1 picoA per picoF, Km_pCa = 0.5 micromolar
  i_pCa = i_pCa_max * Cai^2 / (Km_pCa^2 + Cai^2)
Component sodium_calcium_exchange_current
  values: k_NaCa = 292.8 picoA per picoF, K_mNa = 87500 micromolar, K_mCa = 1380 micromolar, k_sat = 0.1, eta = 0.35
  i_NaCa = k_NaCa * 1 / (K_mNa^3 + Nao^3) * 1 / (K_mCa + Cao) * 1 / (1 + k_sat * exp((eta - 1) * V * F / (R * T))) * (exp(eta * V * F / (R * T)) * Nai^3 * Cao - exp((eta - 1) * V * F / (R * T)) * Nao^3 * Cai)
Component calcium_background_current
  values: g_Cab = 0.000367 milliS per microF
  i_Cab = g_Cab * (V - E_CaN)
  E_CaN = R * T / (2 * F) * ln(Cao / Cai)
Component sodium_concentration
  values: Nai = 14237.1 micromolar
  d(Nai)/dtime = (-(i_Na + i_Nab + 3 * i_NaK + 3 * i_NaCa)) * Acap * Cm / (Vmyo * F)
Component fast_sodium_current
  values: g_Na = 13 milliS per microF, O_Na = 7.13483e-07, C_Na1 = 0.000279132, C_Na2 = 0.020752, I1_Na = 6.73345e-07, I2_Na = 1.55787e-09, IF_Na = 0.000153176, IC_Na2 = 0.0113879, IC_Na3 = 0.34278
  i_Na = g_Na * O_Na * (V - E_Na)
  E_Na = R * T / F * ln((0.9 * Nao + 0.1 * Ko) / (0.9 * Nai + 0.1 * Ki))
  C_Na3 = 1 - (O_Na + C_Na1 + C_Na2 + IF_Na + I1_Na + I2_Na + IC_Na2 + IC_Na3)
  d(C_Na2)/dtime = alpha_Na11 * C_Na3 + beta_Na12 * C_Na1 + alpha_Na3 * IC_Na2 - (beta_Na11 * C_Na2 + alpha_Na12 * C_Na2 + beta_Na3 * C_Na2)
  d(C_Na1)/dtime = alpha_Na12 * C_Na2 + beta_Na13 * O_Na + alpha_Na3 * IF_Na - (beta_Na12 * C_Na1 + alpha_Na13 * C_Na1 + beta_Na3 * C_Na1)
  d(O_Na)/dtime = alpha_Na13 * C_Na1 + beta_Na2 * IF_Na - (beta_Na13 * O_Na + alpha_Na2 * O_Na)
  d(IF_Na)/dtime = alpha_Na2 * O_Na + beta_Na3 * C_Na1 + beta_Na4 * I1_Na + alpha_Na12 * IC_Na2 - (beta_Na2 * IF_Na + alpha_Na3 * IF_Na + alpha_Na4 * IF_Na + beta_Na12 * IF_Na)
  d(I1_Na)/dtime = alpha_Na4 * IF_Na + beta_Na5 * I2_Na - (beta_Na4 * I1_Na + alpha_Na5 * I1_Na)
  d(I2_Na)/dtime = alpha_Na5 * I1_Na - beta_Na5 * I2_Na
  d(IC_Na2)/dtime = alpha_Na11 * IC_Na3 + beta_Na12 * IF_Na + beta_Na3 * IC_Na2 - (beta_Na11 * IC_Na2 + alpha_Na12 * IC_Na2 + alpha_Na3 * IC_Na2)
  d(IC_Na3)/dtime = beta_Na11 * IC_Na2 + beta_Na3 * C_Na3 - (alpha_Na11 * IC_Na3 + alpha_Na3 * IC_Na3)
  alpha_Na11 = 3.802 / (0.1027 * exp((-(V + 2.5)) / 17) + 0.2 * exp((-(V + 2.5)) / 150))
  alpha_Na12 = 3.802 / (0.1027 * exp((-(V + 2.5)) / 15) + 0.23 * exp((-(V + 2.5)) / 150))
  alpha_Na13 = 3.802 / (0.1027 * exp((-(V + 2.5)) / 12) + 0.25 * exp((-(V + 2.5)) / 150))
  beta_Na11 = 0.1917 * exp((-(V + 2.5)) / 20.3)
  beta_Na12 = 0.2 * exp((-(V - 2.5)) / 20.3)
  beta_Na13 = 0.22 * exp((-(V - 7.5)) / 20.3)
  alpha_Na3 = 7e-07 * exp((-(V + 7)) / 7.7)
  beta_Na3 = 0.0084 + 2e-05 * (V + 7)
  alpha_Na2 = 1 / (0.188495 * exp((-(V + 7)) / 16.6) + 0.393956)
  beta_Na2 = alpha_Na13 * alpha_Na2 * alpha_Na3 / (beta_Na13 * beta_Na3)
  alpha_Na4 = alpha_Na2 / 1000
  beta_Na4 = alpha_Na3
  alpha_Na5 = alpha_Na2 / 95000
  beta_Na5 = alpha_Na3 / 50
Component sodium_background_current
  values: g_Nab = 0.0026 milliS per microF
  i_Nab = g_Nab * (V - E_Na)
Component potassium_concentration
  values: Ki = 143720 micromolar
  d(Ki)/dtime = (-(i_Kto_f + i_Kto_s + i_K1 + i_Ks + i_Kss + i_Kur + i_Kr - 2 * i_NaK)) * Acap * Cm / (Vmyo * F)
Component fast_transient_outward_potassium_current
  values: g_Kto_f = 0.4067 milliS per microF, ato_f = 0.00265563, ito_f = 0.999977
  i_Kto_f = g_Kto_f * ato_f^3 * ito_f * (V - E_K)
  E_K = R * T / F * ln(Ko / Ki)
  d(ato_f)/dtime = alpha_a * (1 - ato_f) - beta_a * ato_f
  d(ito_f)/dtime = alpha_i * (1 - ito_f) - beta_i * ito_f
  alpha_a = 0.18064 * exp(0.03577 * (V + 30))
  beta_a = 0.3956 * exp((-0.06237) * (V + 30))
  alpha_i = 0.000152 * exp((-(V + 13.5)) / 7) / (0.0067083 * exp((-(V + 33.5)) / 7) + 1)
  beta_i = 0.00095 * exp((V + 33.5) / 7) / (0.051335 * exp((V + 33.5) / 7) + 1)
Component slow_transient_outward_potassium_current
  values: g_Kto_s = 0 milliS per microF, ato_s = 0.000417069, ito_s = 0.998543
  i_Kto_s = g_Kto_s * ato_s * ito_s * (V - E_K)
  d(ato_s)/dtime = (ass - ato_s) / tau_ta_s
  d(ito_s)/dtime = (iss - ito_s) / tau_ti_s
  ass = 1 / (1 + exp((-(V + 22.5)) / 7.7))
  iss = 1 / (1 + exp((V + 45.2) / 5.7))
  tau_ta_s = 0.493 * exp((-0.0629) * V) + 2.058
  tau_ti_s = 270 + 1050 / (1 + exp((V + 45.2) / 5.7))
Component time_independent_potassium_current
  i_K1 = 0.2938 * Ko / (Ko + 210) * (V - E_K) / (1 + exp(0.0896 * (V - E_K)))
Component slow_delayed_rectifier_potassium_current
  values: g_Ks = 0.00575 milliS per microF, nKs = 0.000262753
  i_Ks = g_Ks * nKs^2 * (V - E_K)
  d(nKs)/dtime = alpha_n * (1 - nKs) - beta_n * nKs
  alpha_n = 4.81333e-06 * (V + 26.5) * (1 - exp((-0.128) * (V + 26.5)))
  beta_n = 9.53333e-05 * exp((-0.038) * (V + 26.5))
Component ultra_rapidly_activating_delayed_rectifier_potassium_current
  values: g_Kur = 0.16 milliS per microF, aur = 0.000417069, iur = 0.998543
  i_Kur = g_Kur * aur * iur * (V - E_K)
  d(aur)/dtime = (ass - aur) / tau_aur
  d(iur)/dtime = (iss - iur) / tau_iur
  tau_aur = 0.493 * exp((-0.0629) * V) + 2.058
  tau_iur = 1200 - 170 / (1 + exp((V + 45.2) / 5.7))
Component non_inactivating_steady_state_potassium_current
  values: g_Kss = 0.05 milliS per microF, aKss = 0.000417069, iKss = 1
  i_Kss = g_Kss * aKss * iKss * (V - E_K)
  d(aKss)/dtime = (ass - aKss) / tau_Kss
  d(iKss)/dtime = 0
  tau_Kss = 39.3 * exp((-0.0862) * V) + 13.17
Component rapid_delayed_rectifier_potassium_current
  values: g_Kr = 0.078 milliS per microF, O_K = 0.000175298, C_K1 = 0.000992513, C_K2 = 0.000641229, I_K = 3.19129e-05, kb = 0.036778 per millisecond, kf = 0.023761 per millisecond
  i_Kr = g_Kr * O_K * (V - R * T / F * ln((0.98 * Ko + 0.02 * Nao) / (0.98 * Ki + 0.02 * Nai)))
  C_K0 = 1 - (C_K1 + C_K2 + O_K + I_K)
  d(C_K2)/dtime = kf * C_K1 + beta_a1 * O_K - (kb * C_K2 + alpha_a1 * C_K2)
  d(C_K1)/dtime = alpha_a0 * C_K0 + kb * C_K2 - (beta_a0 * C_K1 + kf * C_K1)
  d(O_K)/dtime = alpha_a1 * C_K2 + beta_i * I_K - (beta_a1 * O_K + alpha_i * O_K)
  d(I_K)/dtime = alpha_i * O_K - beta_i * I_K
  alpha_a0 = 0.022348 * exp(0.01176 * V)
  beta_a0 = 0.047002 * exp((-0.0631) * V)
  alpha_a1 = 0.013733 * exp(0.038198 * V)
  beta_a1 = 6.89e-05 * exp((-0.04178) * V)
  alpha_i = 0.090821 * exp(0.023391 * (V + 5))
  beta_i = 0.006497 * exp((-0.03268) * (V + 5))
Component sodium_potassium_pump_current
  values: i_NaK_max = 0.88 picoA per picoF, Km_Nai = 21000 micromolar, Km_Ko = 1500 micromolar
  i_NaK = i_NaK_max * f_NaK * 1 / (1 + (Km_Nai / Nai)^1.5) * Ko / (Ko + Km_Ko)
  f_NaK = 1 / (1 + 0.1245 * exp((-0.1) * V * F / (R * T)) + 0.0365 * sigma * exp((-V) * F / (R * T)))
  sigma = 1 / 7 * (exp(Nao / 67300) - 1)
Component calcium_activated_chloride_current
  values: g_ClCa = 10 milliS per microF, E_Cl = -40 millivolt, Km_Cl = 10 micromolar
  i_ClCa = g_ClCa * O_ClCa * Cai / (Cai + Km_Cl) * (V - E_Cl)
  O_ClCa = 0.2 / (1 + exp((-(V - 46.7)) / 7.8))